Model of miR155 activation in BMDMs exposed to C
Dectin-1 is required for miR155 upregulation in murine macrophages in response to Candida albicans. Daniel Paiva Agustinho, et al. Virulence. 2017;8(1):41-52. PMC5963198, F4

Model of miR155 activation in BMDMs exposed to C. albicans hyphae. miR155 activation by C. albicans. Exposure of β-glucans in the fungal cell wall interact with Dectin 1, inducing a Syk-dependent pathway that results in the upregulation of mature miR155. Activation of either TLR 2 or 4 inhibits the accumulation of the mature miRNA.

Possible Homo sapiens genes, matched automatically to the figure's text: MIR155, SRC, SYK
